EC 2.4.1.114: 2-coumarate O-beta-glucosyltransferase (BRENDA)
Reaction: UDP-glucose + trans-2-hydroxycinnamate = UDP + trans-beta-D-glucosyl-2-hydroxycinnamate
Class: Transferases > Glycosyltransferases > Hexosyltransferases
Synonyms: glucosyltransferase, uridine diphosphoglucose-o-coumarate, UDPG:o-coumaric acid O-glucosyltransferase
KEGG pathways: Biosynthesis of secondary metabolites
MetaCyc pathways: coumarin biosynthesis (via 2-coumarate)

Protein:
- Melilotus albus [Kleinhofs 1967]
- var. White Blossom; Melilotus albus [Poulton 1980]

Natural substrates and products:
- UDP-glucose + 2-hydroxycinnamate -> UDP + (2E)-3-[2-(beta-D-glucopyranosyloxy)phenyl]prop-2-enoic acid (involved in the biosynthesis of coumarin); Melilotus albus [Poulton 1980]
- UDP-glucose + 2-hydroxycinnamate; comment, then products: involved in the biosynthesis of coumarin UDP + (2E)-3-[2-(beta-D-glucopyranosyloxy)phenyl]prop-2-enoic acid; Melilotus albus [Kleinhofs 1967]

Substrates and products:
- UDP-glucose + 2-hydroxycinnamate -> UDP + (2E)-3-[2-(beta-D-glucopyranosyloxy)phenyl]prop-2-enoic acid; Melilotus albus [Kleinhofs 1967, Poulton 1980]
- UDP-glucose + 2-hydroxycinnamate involved in the biosynthesis of coumarin; products: UDP + (2E)-3-[2-(beta-D-glucopyranosyloxy)phenyl]prop-2-enoic acid; Melilotus albus [Kleinhofs 1967]

Activators (+):
- 2-mercaptoethanol stimulation; Melilotus albus [Kleinhofs 1967]
- cysteine stimulation; Melilotus albus [Kleinhofs 1967]

Inhibitors (-):
- Cu2+ 1 mM, 63% inhibition; Melilotus albus [Kleinhofs 1967]
- not inhibitory: 4 mM EDTA or 0.8 mM 2-coumaric acid glucoside; Melilotus albus [Kleinhofs 1967]
- Sodium citrate 4 mM, 37% inhibition; Melilotus albus [Kleinhofs 1967]
- Zn2+ 1 mM, 77% inhibition; Melilotus albus [Kleinhofs 1967]

Localisation:
- not associated with chloroplasts; Melilotus albus [Poulton 1980]

Source tissue:
- leaf; Melilotus albus [Kleinhofs 1967, Poulton 1980]

Stability:
- dialysis overnight inactivates; Melilotus albus [Kleinhofs 1967]
- freezing results in a complete loss of activity; Melilotus albus [Kleinhofs 1967]

Storage:
- 4°C, complete loss of activity within 1-2 days; Melilotus albus [Kleinhofs 1967]

Purification:
- partial; Melilotus albus [Kleinhofs 1967]

Organism:
- cucubb genotype; Melilotus albus [Kleinhofs 1967]

Temperature Stability [°C]:
- 4 1-2 d, complete loss of activity; Melilotus albus [Kleinhofs 1967]

pH Optimum:
- 7.6 8.3; Melilotus albus [Kleinhofs 1967]

pH Range:
- 6.5 8.8 25% of maximal activity at pH 6, 10% of maximal activity at pH 9; Melilotus albus [Kleinhofs 1967]

References:
[Kleinhofs 1967] Kleinhofs, A.; Haskins, F.A.; Gorz, H.J. trans-o-Hydroxycinnamic acid glucosylation in cell-free extracts of Meliotus alba (1967), Phytochemistry, 6, 1313-1318.
[Poulton 1980] Poulton, J.E.; McRee, D.E.; Conn, E.E. Intracellular localization of two enzymes involved in coumarin biosynthesis in Meliotus alba (1980), Plant Physiol., 65, 171-175.